Curated chemical-gene interactions, Comparative Toxicogenomics Database
Organism: Mus musculus

Effects on cell and tissue processes:
- BAX protein affects the reaction [the compound promotes the reaction [navitoclax results in decreased cellular metabolic process]], in Embryo, Mammalian, Fibroblasts (PMID 29017059)
- the compound promotes the reaction [navitoclax results in decreased cellular metabolic process], in Embryo, Mammalian, Fibroblasts (PMID 29017059)
- the compound results in decreased cellular metabolic process, in Blood, Cell Line, Tumor (PMID 29017059)

Compound: BTSA1 compound (MeSH C000624319)
